GRIP and coiled-coil domain-containing protein 1
KEGG ortholog K20281
Symbol: GCC1

Functional classification
KEGG Orthology (KO) > Brite Hierarchies > Protein families: genetic information processing > Membrane trafficking
Membrane trafficking > Endosome - Golgi transport > Rab GTPases and associated proteins > Rab associated proteins

Genes in model organisms
Homo sapiens (human): GCC1
Mus musculus (house mouse): Gcc1
Drosophila melanogaster (fruit fly): GCC88
Rattus norvegicus (rat): Gcc1
Danio rerio (zebrafish): gcc1

References
Luke MR et al. GRIP domain-mediated targeting of two new coiled-coil proteins, GCC88 and GCC185, to subcompartments of the trans-Golgi network. J Biol Chem 278:4216-26 (2003) PMID:12446665
